N-acetyl-D-glucosamino-1,5-lactone + H2O = N-acetyl-D-glucosaminate + H(+)
Rhea reaction RHEA:69508

Left side:
- N-acetyl-D-glucosamino-1,5-lactone: CHEBI:42870; formula C8H13NO6, charge 0; SMILES CC(=O)N[C@H]1C(=O)O[C@H](CO)[C@@H](O)[C@@H]1O
- H2O [water]: CHEBI:15377; formula H2O, charge 0; SMILES O
Right side:
- N-acetyl-D-glucosaminate: CHEBI:38439; formula C8H14NO7, charge -1; SMILES CC(=O)N[C@@H](C(=O)[O-])[C@@H](O)[C@H](O)[C@H](O)CO
- H(+) [hydron]: CHEBI:15378; formula H, charge 1; SMILES [H+]
Reaction SMILES (left to right): CC(=O)N[C@H]1C(=O)O[C@H](CO)[C@@H](O)[C@@H]1O.[H]O[H]>>CC(=O)N[C@@H](C(=O)[O-])[C@@H](O)[C@H](O)[C@H](O)CO.[H+]
Status: approved, chemically balanced.
Comment: RHEA:69508 part of RHEA:13029 This reaction can occur spontaneously. Has been published in: "Purification and properties of N-acyl-D-hexosamine oxidase from Pseudomonas sp 15-1." Horiuchi, T. Agric. Biol. Chem. 53 (1989) 361–368. DOI:10.1080/00021369.1989.10869298 https://www.tandfonline.com/doi/abs/10.1080/00021369.1989.10869298
